Herrgård2008_MetabolicNetwork_Yeast (BioModels MODEL0072364382): Quinone Biosynthesis
Organism: Saccharomyces cerevisiae
17 reactions.

1. 3-(4-hydroxyphenyl-)lactate formation
   3-(4-Hydroxyphenyl)pyruvate + H+ + NADH <-> 3-(4-Hydroxyphenyl)lactate + NAD+  (mitochondrion)

2. 4-hydroxycinnamate formation
   3-(4-Hydroxyphenyl)lactate <-> trans-4-Hydroxycinnamate + H2O  (mitochondrion)

3. p-coumaroyl-CoA formation
   trans-4-Hydroxycinnamate + ATP + CoA <-> AMP + p-coumaroyl-CoA + Diphosphate  (mitochondrion)
   Evidence: PMID 11583838

4. 4-hydroxybenzoyl-CoA formation
   CoA + p-coumaroyl-CoA + H2O + NAD+ <-> 4-hydroxybenoyl-CoA + Acetyl-CoA + H+ + NADH  (mitochondrion)
   Evidence: PMID 11583838

5. 4-hydroxybenzoate formation
   4-hydroxybenoyl-CoA + H2O <-> 4-Hydroxybenzoate + CoA + H+  (mitochondrion)
   Evidence: PMID 11583838

6. Hydroxybenzoate octaprenyltransferase, mitochondrial
   4-Hydroxybenzoate + all-trans-Hexaprenyl diphosphate <-> 3-Hexaprenyl-4-hydroxybenzoate + Diphosphate  (mitochondrion)

7. S-adenosyl-L-methionine:3-hexaprenyl-4,5-dihydroxylate O-methyltransferase, mitochondrial, EC 2.1.1.114
   3-Hexaprenyl-4,5-dihydroxybenzoate + S-Adenosyl-L-methionine <-> 3-Hexaprenyl-4-hydroxy-5-methoxybenzoate + S-Adenosyl-L-homocysteine + H+  (mitochondrion)
   Evidence: PMID 15792955

8. 3-Hexaprenyl-4-hydroxy-5-methoxybenzoate decarboxylase, mitochondrial
   3-Hexaprenyl-4-hydroxy-5-methoxybenzoate <-> 2-Hexaprenyl-6-methoxyphenol + CO2  (mitochondrion)
   Evidence: PMID 15792955

9. 2-Hexaprenyl-6-methoxyphenol monooxygenase, mitochondrial, EC 2.1.1.114
   2-Hexaprenyl-6-methoxyphenol + O2 <-> 2-Hexaprenyl-6-methoxy-1,4-benzoquinone + H2O  (mitochondrion)
   Evidence: PMID 15792955

10. 2-hexaprenyl-6-methoxy-1,4-benzoquinone methyltransferase, mitochondrial, EC 2.1.1.114
   2-Hexaprenyl-6-methoxy-1,4-benzoquinone + S-Adenosyl-L-methionine <-> 2-hexaprenyl-3-methyl-6-methoxy-1,4-benzoquinone + S-Adenosyl-L-homocysteine + H+  (mitochondrion)
   Evidence: PMID 15792955

11. Quinone oxidoreductase, EC 2.1.1.114
   2-hexaprenyl-3-methyl-6-methoxy-1,4-benzoquinone + H+ + O2 <-> 2-hexaprenyl-3-methyl-5-hydroxy-6-methoxy-1,4-benzoquinone  (mitochondrion)

12. hexaprenyldihydroxybenzoate methyltransferase, EC 2.1.1.114
   2-hexaprenyl-3-methyl-5-hydroxy-6-methoxy-1,4-benzoquinone + S-Adenosyl-L-methionine <-> S-Adenosyl-L-homocysteine + Ubiquinol-6  (mitochondrion)

13. 3-Hexaprenyl-4,5-dihydroxybenzoate hydroxylase, mitochondrial
   3-Hexaprenyl-4-hydroxybenzoate + 0.5 O2 <-> 3-Hexaprenyl-4,5-dihydroxybenzoate  (cytoplasm)
   Evidence: PMID 15792955

14. Chorismate pyruvate lyase
   chorismate <-> 4-Hydroxybenzoate + Pyruvate  (cytoplasm)

15. geranylgeranyltranstransferase
   Geranylgeranyl diphosphate + Isopentenyl diphosphate <-> all-trans-Pentaprenyl diphosphate + Diphosphate  (cytoplasm)
   Evidence: PMID 15792955

16. trans-pentaprenyltranstransferase, mitochondrial
   Isopentenyl diphosphate + all-trans-Pentaprenyl diphosphate <-> all-trans-Hexaprenyl diphosphate + Diphosphate  (mitochondrion)
   Evidence: PMID 2198286

17. Quinolinate Synthase (Eukaryotic)
   2-Amino-3-carboxymuconate semialdehyde <-> H+ + H2O + Quinolinate  (cytoplasm)